# PCCA protein (gene PCCA, UniProt A4FV90, BMDBP02007)

Organism: Bos taurus
Type: enzyme
General function: Involved in ATP binding

## Associated metabolites
Biotin